Possible Homo sapiens genes, matched automatically to the figure's text: JAK1, STAT1, EIF4E, STAT3

Caption: Schematic model of downstream signaling events associated with type I interferon actions in nociceptors. Our work demonstrates that type I IFN production rapidly induced nociceptor hyperexcitability and mechanical pain sensitization via IFNR activation, likely on sensory neurons. The signaling mechanisms are dependent on MNK-eIF4E with no apparent ISR induction. Therefore, MNK-eIF4E signaling is a key translation regulation pathway that modulates viral infection-induced pain.
Paper: Type I Interferons Act Directly on Nociceptors to Produce Pain Sensitization: Implications for Viral Infection-Induced Pain. Paulino Barragán-Iglesias, et al. J Neurosci. 2020 Apr 29;40(18):3517-3532. PMC7189756, Figure 8
Pathway figure: Downstream signaling events associated with type I interferon actions in nociceptors
